At a crossroads: human DNA tumor viruses and the host DNA damage response
At a crossroads: human DNA tumor viruses and the host DNA damage response. Pavel A Nikitin, et al. Future Virol. ;6(7):813-830. PMC3171950, F3

(A) KSHV latently infected endothelial cells within early KS lesions display an activated ATM/Chk2-mediated DDR, likely mediated through v-cyclin-driven cellular proliferation, centrosome duplication and LANA targeting of growth suppressive pathways. Later, KSHV latent infection is characterized by attenuated ATM/Chk2 signaling, which may be a result of selection of mutated DDR pathway components, disruption of cellular checkpoints, and LANA binding to p53. (B) KSHV lytic replication likely activates ATM, similarly to . To promote KSHV replication, the viral lytic product vIRF1 interacts with ATM and manipulates p53 function.ATM: Ataxia-telangiectasia mutated kinase; DDR: DNA damage response; KS: Kaposi’s sarcoma; KSHV: Kaposi’s sarcoma-associated herpesvirus; LANA: Latency-associated nuclear antigen.
